The Stereocilin, STRC, Protein (STRC) Family (TC 8.A.186)
=========================================================

Transporter Classification Database family. Class 8: Accessory Factors Involved in Transport; subclass 8.A: Auxiliary transport proteins.

The Stereocilin, STRC, Protein (STRC) Family STRC is essential to the formation of horizontal top connectors between outer hair cell stereocilia. It is an auditory receptor for cell stereocilium organization, is involved in cell to matrix adhesion as well as detection of mechanical stimuli for sensory perception of sound. AQP1 and STRC, and potentially TMEM255B, are serous (cystic) neoplasm (SCN) markers (Watase et al. 2021).